Reaction: Tetracenomycin E <-> Tetracenomycin A2 (SABIO-RK)
Pathways: Biosynthesis of secondary metabolites; Biosynthesis of type II polyketide products; Metabolic pathways
KEGG Reaction: R06703